Docusate calcium (USP)
KEGG drug D03885
Also called: Surfak (TN)

## Properties
  Formula: (C20H37O7S)2. Ca
  Exact mass: 882.4146
  Mol weight: 883.22

## Efficacy
  Softener

## Comment
  Chemical structure group: DG01771
  Product (DG01771): D00305<JP>

## Cross-references
  CAS: 128-49-4
  PubChem: 17397969
  LigandBox: D03885
  NIKKAJI: J13.810J
